SLC6A6 (Homo sapiens): relations recorded in Comparative Toxicogenomics Database
Gene-to-gene relations here were derived automatically, often by joining two papers through a shared chemical. They need not mean that one gene acts on the other.

SLC6A6 has its expression controlled by ESR2; NOG [PMID 27188386].
SLC6A6 is affected by (-)-epigallocatechin 3-gallate [PMID 22079256]; 17alpha-ethynylestradiol [PMID 17555576, 17942748, 18936297, 26865667]; 17beta-estradiol [PMID 15223131, 19619570, 20404318, 23019147]; 2,3,7,8-tetrachlorodibenzodioxine [PMID 15328365, 16611356, 19619570, 20106945, 21215274, 21570461 and 5 more]; 4,4'-sulfonyldiphenol [PMID 31601247]; Arsenic [PMID 18414638, 25304211, 32525701]; Dasatinib [PMID 20579391]; Delta(9)-tetrahydrocannabinol [PMID 16616335, 29691375, 34436576]; Diallyltetrasulfane [PMID 34887701]; N(alpha)-methyl-L-tryptophan [PMID 31054353]; N-Nitrosopyrrolidine [PMID 32234424]; O-methyleugenol [PMID 32234424]; acrolein [PMID 32699268]; aflatoxin B1 [PMID 20106945, 30157460, 32234424]; all-trans-retinoic acid [PMID 23830798, 33167477]; alpha-pinene [PMID 32699268]; amphotericin B [PMID 28534445]; aristolochic acid A [PMID 33212167]; avobenzone [PMID 31016361]; azathioprine [PMID 22623647]; benzo[a]pyrene [PMID 20106945, 21632981, 27901495, 32234424]; benzo[a]pyrene diol epoxide I [PMID 19150397, 20382639]; bisphenol A [PMID 23019147, 29275510, 30816183, 31601247, 32528016, 33376534 and 1 more]; bisphenol F [PMID 31601247]; butanal [PMID 26079696].
SLC6A6 is affected by cadmium atom [PMID 29741670]; cadmium dichloride [PMID 25596134, 33453195]; cadmium sulfate [PMID 18654764]; chloroacetaldehyde [PMID 25596134]; cidofovir anhydrous [PMID 25596134]; cisplatin [PMID 27392435, 27594783]; cobalt dichloride [PMID 18654764]; copper(II) sulfate [PMID 19549813]; crocidolite asbestos [PMID 25351596]; cyclosporin A [PMID 20106945, 25562108, 25596134]; diallyl disulfide [PMID 34887701]; diallyl trisulfide [PMID 34887701]; diethylstilbestrol [PMID 19371625]; dioxygen [PMID 25596134, 26516004]; dorsomorphin [PMID 27188386]; flame retardant [PMID 27219277]; fulvestrant [PMID 31601247]; genistein [PMID 19371625, 23019147, 26865667]; glycidyl methacrylate [PMID 36641056]; lead(II) chloride [PMID 18654764]; nickel atom [PMID 24768652, 25583101]; nickel sulfate [PMID 22714537]; ozone [PMID 32699268, 35430440]; paracetamol [PMID 29067470]; perfluorooctane-1-sulfonic acid [PMID 19162173, 32790152, 34762985, 36864359].
SLC6A6 is affected by perfluorooctanoic acid [PMID 19162173, 36326898]; potassium chromate [PMID 22079256]; silicon dioxide [PMID 25351596, 25895662]; sodium arsenite [PMID 21281968, 24516582, 34032870]; sulforaphane [PMID 31838189]; sunitinib [PMID 31533062]; temozolomide [PMID 31758290]; trichostatin A [PMID 24935251, 26272509, 27188386]; valproic acid [PMID 24383497, 24935251, 29154799]; volatile organic compound [PMID 32699268]; vorinostat [PMID 27188386]; zearalenone [PMID 19371625].